MNXR117401: butanoate:CoA ligase (AMP-forming)

Reaction: diphosphate + 7-hydroxylauroyl-CoA + AMP = 7-hydroxydodecanoate + ATP + CoA
Mass and charge balanced.
Compounds:
- diphosphate (MNXM11; chebi:33019), HO7P2, charge -3, SMILES [H]OP(=O)([O-])OP(=O)([O-])[O-]
- 7-hydroxylauroyl-CoA (MNXM147392; metacycM:CPD-17638), C33H54N7O18P3S, charge -4, SMILES CCCCCC(O)CCCCCC(=O)SCCNC(=O)CCNC(=O)[C@H](O)C(C)(C)COP(=O)([O-])OP(=O)([O-])OC[C@H]1O[C@@H](N2C=NC3=C2N=CN=C3N)[C@H](O)[C@@H]1OP(=O)([O-])[O-]
- AMP (MNXM728294; chebi:456215), C10H12N5O7P, charge -2, SMILES NC1=NC=NC2=C1N=CN2[C@@H]1O[C@H](COP(=O)([O-])[O-])[C@@H](O)[C@H]1O
- 7-hydroxydodecanoate (MNXM28700; chebi:84921), C12H23O3, charge -1, SMILES CCCCCC(O)CCCCCC(=O)[O-]
- ATP (MNXM3; chebi:30616), C10H12N5O13P3, charge -4, SMILES NC1=NC=NC2=C1N=CN2[C@@H]1O[C@H](COP(=O)([O-])OP(=O)([O-])OP(=O)([O-])[O-])[C@@H](O)[C@H]1O
- CoA (MNXM727276; chebi:57287), C21H32N7O16P3S, charge -4, SMILES CC(C)(COP(=O)([O-])OP(=O)([O-])OC[C@H]1O[C@@H](N2C=NC3=C2N=CN=C3N)[C@H](O)[C@@H]1OP(=O)([O-])[O-])[C@@H](O)C(=O)NCCC(=O)NCCS
EC numbers: 6.2.1.2 (medium-chain acyl-CoA ligase); 6.2.1.3 (long-chain-fatty-acid--CoA ligase)

The same reaction in each source database:
- MetaCyc RXN-12184 (butanoate:CoA ligase (AMP-forming)): coenzyme A + 7-hydroxylaurate + ATP => 7-hydroxylauroyl-CoA + diphosphate + AMP
- ModelSEED rxn42506 (butanoate:CoA ligase (AMP-forming)): ATP + CoA + 7-hydroxydodecanoate = PPi + AMP + H+ + 7-hydroxydodecanoyl-CoA
